# polo kinase
EC 2.7.11.21
Class: Transferases > Transferring phosphorus-containing groups > Protein-serine/threonine kinases
Systematic name: ATP:protein phosphotransferase (spindle-pole-dependent)
Also called: Cdc5; Cdc5p; Plk; PLK; Plk1; Plo1; POLO kinase; polo serine-threonine kinase; polo-like kinase; polo-like kinase 1; serine/threonine-specific Drosophila kinase polo; STK21

[Reaction]
ATP + a protein = ADP + a phosphoprotein

[Reactions in KEGG]
ATP + Protein <=> ADP + Phosphoprotein (R00162)

[Substrates]
ATP; protein

[Products]
ADP; phosphoprotein

[Comment]
The enzyme associates with the spindle pole during mitosis and is thought to play an important role in the dynamic function of the mitotic spindle during chromosome segregation. The human form of the enzyme, Plk1, does not phosphorylate histone H1, enolase and phosvitin but it can phosphorylate myelin basic protein and microtubule-associated protein MAP-2, although to a lesser extent than casein [2].

[Orthologs]
cell cycle serine/threonine-protein kinase CDC5/MSD2 (CDC5, K06660): budding yeast CDC5
polo-like kinase 3 (PLK3, CNK, K08862): human PLK3
polo-like kinase 2 (PLK2, K08861): human PLK2
polo-like kinase 4 (PLK4, K08863): human PLK4
polo-like kinase 1 (PLK1, K06631): human PLK1

[History]
EC 2.7.11.21 created 2005 (EC 2.7.1.37 part-incorporated 2005)

[References]
Llamazares S et al. polo encodes a protein kinase homolog required for mitosis in Drosophila. Genes Dev 5:2153-65 (1991) PMID:1660828
Golsteyn RM et al. Cell cycle regulation of the activity and subcellular localization of Plk1, a human protein kinase implicated in mitotic spindle function. J Cell Biol 129:1617-28 (1995) PMID:7790358
Mulvihill DP and Hyams JS. Cytokinetic actomyosin ring formation and septation in fission yeast are dependent on the full recruitment of the polo-like kinase Plo1 to the spindle pole body and a functional spindle assembly checkpoint. J Cell Sci 115:3575-86 (2002) PMID:12186944
Ohkura H. Phosphorylation: polo kinase joins an elite club. Curr Biol 13:R912-4 (2003) PMID:14654016
